Cyclohexane-1-carboxyl-CoA (cpd06715) in ModelSEED biochemistry

formula C28H42N7O17P3S, charge -4, mass 874.0; SMILES CC(C)(COP(=O)([O-])OP(=O)([O-])OC[C@H]1O[C@@H](n2cnc3c(N)ncnc32)[C@H](O)[C@@H]1OP(=O)([O-])[O-])[C@@H](O)C(=O)NCCC(=O)NCCSC(=O)C1CCCCC1; InChIKey QRSKGVRHSLILFG-TYHXJLICSA-J

Synonyms: 3'-phosphonatoadenosine 5'-{3-[(3R)-4-{[3-({2-[(cyclohexane-1-carbonyl)sulfanyl]ethyl}amino)-3-oxopropyl]amino}-3-hydroxy-2,2-dimethyl-4-oxobutyl] diphosphate}; cyclohexane-1-carbonyl-CoA; cyclohexane-1-carbonyl-coenzyme A(4-); cyclohexane-1-formyl-CoA(4-); cyclohexane-1-formyl-coenzyme A(4-)

KEGG C09823; MetaCyc CPD-577; ChEBI 76271

Formed in:
- ATP + CoA + Hexahydrobenzoic acid <=> PPi + AMP + Cyclohexane-1-carboxyl-CoA (rxn03896, EC 6.2.1.-)
- H2O + ATP + CoA + Hexahydrobenzoic acid <=> 2 Phosphate + AMP + H+ + Cyclohexane-1-carboxyl-CoA (rxn20702)
Consumed in:
- Cyclohexane-1-carboxyl-CoA + A <=> Cyclohex-1-ene-1-carboxyl-CoA + AH2 (rxn06944, EC 1.3.-.-)
- Cyclohexane-1-carboxyl-CoA + Acceptor <=> Cyclohex-1-ene-1-carboxyl-CoA + Donor-H2 (rxn20703)
- Cyclohexane-1-carboxyl-CoA + Electron-transferring flavoprotein <=> Cyclohex-1-ene-1-carboxyl-CoA + Reduced electron-transferring flavoprotein (rxn40353, EC 1.3.8.11)
- H2O + Cyclohexane-1-carboxyl-CoA => CoA + H+ + Hexahydrobenzoic acid (rxn40785)
- Cyclohexane-1-carboxyl-CoA + ETF-Oxidized <=> Cyclohex-1-ene-1-carboxyl-CoA + ETF-Reduced (rxn45019, EC 1.3.8.11)
- H+ + Cyclohexane-1-carboxyl-CoA + oxidized [electron-transfer flavoprotein] <=> Cyclohex-1-ene-1-carboxyl-CoA + Reduced electron-transferring flavoprotein (rxn50908)
- NADP + Cyclohexane-1-carboxyl-CoA <=> NADPH + H+ + Cyclohex-1-ene-1-carboxyl-CoA (rxn54773)
- Cyclohexane-1-carboxyl-CoA + de(cyclohexane-1-carbonyl)-thiazinotrienomycin E => CoA + H+ + thiazinotrienomycin E (rxn58489)
- Cyclohexane-1-carboxyl-CoA + D-alanyl-3-O-methylprotoansatrienin => CoA + H+ + trienomycin A (rxn58869)